RNF103 (ring finger protein 103)
Signalling relations curated in SPIKE. Organism: Homo sapiens.

- Interacts with: ZMYND10 (Y2H) [PMID 19690564]; UBE2D2 (Y2H) [PMID 19690564]; UBE2D1 (Y2H) [PMID 19690564]; UBE2D3 (Y2H) [PMID 19690564]; UBE2D4 (Y2H) [PMID 19690564]; UBE2Z (Y2H) [PMID 19690564]